RBM5 (RNA binding motif protein 5)
Signalling relations curated in SPIKE. Organism: Homo sapiens.

- Member of: Spliceosomal E Complex (complex); Spliceosomal active C complex with lariat containi (complex)
- Interacts with: LRIF1 (Y2H) [PMID 16169070]; WBP11 (IP) [PMID 16713569]; RIF1 (Y2H) [PMID 17145710]; SF3A2 [PMID 17332742]